D-Amino Acid Degradation

ModelSEED biochemistry holds 8 reactions in this class.

Broader classes: Other Amino Acid Degradation; Amino Acid Degradation; Degradation/Utilization/Assimilation

Pathways whose reactions all fall in this class (3):
- D-arginine degradation (4 reactions)
- D-serine degradation (3 reactions)
- D-serine metabolism (4 reactions)